EC 2.7.7.31: DNA nucleotidylexotransferase

Other names: terminal addition enzyme; terminal deoxynucleotidyltransferase; terminal deoxyribonucleotidyltransferase; terminal transferase
Class: Transferases (EC 2.-.-.-) > Transferring phosphorus-containing groups (EC 2.7.-.-) > Nucleotidyltransferases (EC 2.7.7.-)
Reaction catalysed:
- DNA(n) + a 2'-deoxyribonucleoside 5'-triphosphate = DNA(n+1) + diphosphate
Rhea reactions: DNA(n) + a 2'-deoxyribonucleoside 5'-triphosphate = DNA(n+1) + diphosphate (RHEA:22508)
Comments:
- Catalyzes template-independent extension of the 3'-end of a DNA strand by one nucleotide at a time.
- Cannot initiate a chain de novo.
- Nucleoside may be ribo- or deoxyribo-.
Cofactors recorded on its proteins: Mg(2+) (9), Mn(2+) (1)

Swiss-Prot proteins (10 in 10 organisms):
- Ambystoma mexicanum (Axolotl): DNTT (O57486)
- Bos taurus (Bovine): DNTT (P06526)
- Eulemur macaco (Black lemur) (Petterus macaco): DNTT (A4PCD4)
- Gallus gallus (Chicken): DNTT (P36195)
- Homo sapiens (Human): DNTT (P04053)
- Monodelphis domestica (Gray short-tailed opossum): DNTT (O02789)
- Mus musculus (Mouse): Dntt (P09838)
- Oncorhynchus mykiss (Rainbow trout) (Salmo gairdneri): dntt (Q92089)
- Pyrococcus abyssi (strain GE5 / Orsay): rep75 (O54003)
- Xenopus laevis (African clawed frog): dntt (P42118)
